MNXR103793: RE3111

Reaction: NADH + 17beta-hydroxy-5alpha-androstan-3-one = androst-5-en-3beta,17beta-diol + NAD(+)
Not balanced or not checked.
Compounds:
- NADH (MNXM10; chebi:57945), C21H27N7O14P2, charge -2, SMILES NC(=O)C1=CN([C@@H]2O[C@H](COP(=O)([O-])OP(=O)([O-])OC[C@H]3O[C@@H](N4C=NC5=C4N=CN=C5N)[C@H](O)[C@@H]3O)[C@@H](O)[C@H]2O)C=CC1
- 17beta-hydroxy-5alpha-androstan-3-one (MNXM730284; chebi:16330), C19H30O2, charge 0, SMILES C[C@]12CCC(=O)C[C@@H]1CC[C@@H]1[C@@H]2CC[C@]2(C)[C@@H](O)CC[C@@H]12
- androst-5-en-3beta,17beta-diol (MNXM733638; chebi:2710), C19H30O2, charge 0, SMILES C[C@]12CC[C@H]3[C@@H](CC=C4C[C@@H](O)CC[C@@]43C)[C@@H]1CC[C@@H]2O
- NAD(+) (MNXM8; chebi:57540), C21H26N7O14P2, charge -1, SMILES NC(=O)C1=CC=C[N+]([C@@H]2O[C@H](COP(=O)([O-])OP(=O)([O-])OC[C@H]3O[C@@H](N4C=NC5=C4N=CN=C5N)[C@H](O)[C@@H]3O)[C@@H](O)[C@H]2O)=C1

The same reaction in each source database:
- BiGG RE3111C (RE3111): Nicotinamide adenine dinucleotide - reduced + 5alpha-Dihydrotestosterone = H+ + Nicotinamide adenine dinucleotide + Androst-5-ene-3beta,17beta-diol
- BiGG RE3111M (RE3111): Nicotinamide adenine dinucleotide - reduced + 5alpha-Dihydrotestosterone = H+ + Nicotinamide adenine dinucleotide + Androst-5-ene-3beta,17beta-diol
- BiGG RE3111R (RE3111): Nicotinamide adenine dinucleotide - reduced + 5alpha-Dihydrotestosterone = H+ + Nicotinamide adenine dinucleotide + Androst-5-ene-3beta,17beta-diol
- VMH RE3111C: h + Nicotinamide adenine dinucleotide + Androst-5-ene-3beta,17beta-diol => Nicotinamide adenine dinucleotide - reduced + 17beta-hydroxy-5alpha-androstan-3-one
- VMH RE3111M: h + Nicotinamide adenine dinucleotide + Androst-5-ene-3beta,17beta-diol => Nicotinamide adenine dinucleotide - reduced + 17beta-hydroxy-5alpha-androstan-3-one
- VMH RE3111R: h + Nicotinamide adenine dinucleotide + Androst-5-ene-3beta,17beta-diol => 17beta-hydroxy-5alpha-androstan-3-one + Nicotinamide adenine dinucleotide - reduced
